L-tryptophan biosynthesis in Staphylococcus aureus (strain Mu50 / ATCC 700699)

Class: Amino-acid biosynthesis

Sub-pathway: L-tryptophan from chorismate
Step 2 of 5: Anthranilate phosphoribosyltransferase, gene trpD (SAV1369), UniProt P66996, EC 2.4.2.18
  N-(5-phospho-beta-D-ribosyl)anthranilate + diphosphate = 5-phospho-alpha-D-ribose 1-diphosphate + anthranilate [RHEA:11768]
  Cofactors: Mg(2+)
  Function: Catalyzes the transfer of the phosphoribosyl group of 5-phosphorylribose-1-pyrophosphate (PRPP) to anthranilate to yield N-(5'-phosphoribosyl)-anthranilate (PRA).
  Evidence for the pathway: by sequence model
Step 3 of 5: N-(5'-phosphoribosyl)anthranilate isomerase, gene trpF (SAV1371), UniProt P67005, EC 5.3.1.24
  N-(5-phospho-beta-D-ribosyl)anthranilate = 1-(2-carboxyphenylamino)-1-deoxy-D-ribulose 5-phosphate [RHEA:21540]
  Evidence for the pathway: by sequence model
Step 4 of 5: Indole-3-glycerol phosphate synthase, gene trpC (SAV1370), UniProt P66990, EC 4.1.1.48
  1-(2-carboxyphenylamino)-1-deoxy-D-ribulose 5-phosphate + H(+) = (1S,2R)-1-C-(indol-3-yl)glycerol 3-phosphate + CO2 + H2O [RHEA:23476]
  Evidence for the pathway: by sequence model
Step 5 of 5: Tryptophan synthase alpha chain, gene trpA (SAV1373), UniProt P66982, EC 4.2.1.20
  (1S,2R)-1-C-(indol-3-yl)glycerol 3-phosphate + L-serine = D-glyceraldehyde 3-phosphate + L-tryptophan + H2O [RHEA:10532]
  Function: The alpha subunit is responsible for the aldol cleavage of indoleglycerol phosphate to indole and glyceraldehyde 3-phosphate.
  Evidence for the pathway: by sequence model
Step 5 of 5: Tryptophan synthase beta chain, gene trpB (SAV1372), UniProt P66986, EC 4.2.1.20
  (1S,2R)-1-C-(indol-3-yl)glycerol 3-phosphate + L-serine = D-glyceraldehyde 3-phosphate + L-tryptophan + H2O [RHEA:10532]
  Cofactors: pyridoxal 5'-phosphate
  Function: The beta subunit is responsible for the synthesis of L-tryptophan from indole and L-serine.
  Evidence for the pathway: by sequence model
